Grk2 (MGI:MGI:87940)
Organism: Mus musculus
Type: Gene Ontology causal activity model

Annotated activities:
- Grk2 has G protein-coupled receptor kinase activity [PMID 1869533]
- Grk2 has G protein-coupled receptor kinase activity; input Rho [PMID 8917529]
- Grk2 acts causally upstream of or within heart development (results in development of left ventricle cardiac muscle) [PMID 8917529]
- Grk2 acts causally upstream of or within desensitization of G protein-coupled receptor signaling pathway (occurs in heart) [PMID 7761854]
- Grk2 acts causally upstream of or within desensitization of G protein-coupled receptor signaling pathway (occurs in cardiac muscle tissue) [PMID 10338466]
- Grk2 acts causally upstream of or within peptidyl-serine phosphorylation [PMID 17544362]
- Grk2 acts causally upstream of or within G protein-coupled receptor signaling pathway [PMID 14712229]
- Grk2 acts causally upstream of or within peptidyl-threonine phosphorylation [PMID 17544362]
- Grk2 acts causally upstream of or within regulation of the force of heart contraction [PMID 7761854]
- Grk2 acts causally upstream of or within heart development (results in development of right ventricle cardiac muscle) [PMID 8917529]
- Grk2 acts causally upstream of or within heart development (results in development of right atrium cardiac muscle) [PMID 8917529]
- Grk2 acts causally upstream of or within protein phosphorylation [PMID 15218143]
- Grk2 acts causally upstream of or within heart development (results in development of left atrium cardiac muscle) [PMID 8917529]
- Grk2 has protein binding; input Nedd4 [PMID 17544362]
- Grk2 has protein binding; input Adra2a [PMID 15218143]
- Grk2 has protein binding; input Adra2b [PMID 15218143]
- Grk2 has protein binding; input Nedd4l [PMID 17544362]
- Grk2 has protein kinase activity [PMID 15218143]
- Grk2 has protein serine/threonine kinase activity [PMID 17544362]
Other statements:
- Grk2 (located in membrane) [PMID 15218143]